alkan-1-ol dehydrogenase (acceptor)
EC 1.1.99.20
Class: Oxidoreductases > Acting on the CH-OH group of donors > With unknown physiological acceptors
Systematic name: alkan-1-ol:acceptor oxidoreductase
Also called: polyethylene glycol dehydrogenase; alkan-1-ol:(acceptor) oxidoreductase

Reaction
* primary alcohol + acceptor = aldehyde + reduced acceptor

Reactions in KEGG
* Primary alcohol + Acceptor <=> Aldehyde + Reduced acceptor (R00639)

Substrates
* primary alcohol; acceptor

Products
* aldehyde; reduced acceptor

Pathways
* Fatty acid degradation (map00071)

Comment
* A quinoprotein. Acts on C3-C16 linear-chain saturated primary alcohols, C4-C7 aldehydes and on non-ionic surfactants containing polyethylene glycol residues, such as Tween 40 and 60, but not on methanol and only very slowly on ethanol. 2,6-Dichloroindophenol can act as acceptor. cf. EC 1.1.2.7, methanol dehydrogenase (cytochrome c) and EC 1.1.2.8, alcohol dehydrogenase (cytochrome c).

History
* EC 1.1.99.20 created 1989

References
* Kawai F et al. Identification of reaction-products of polyethylene-glycol dehydrogenase. Agric Biol Chem 47:1669-1671 (1983)
* Kawai F et al. Identification of the prosthetic group and further characterization of a novel enzyme, polyethylene-glycol dehydrogenase. Agric Biol Chem 49:1071-1076 (1985)
